PhoB regulon
Thermosipho melanesiensis BI429, RegPrecise 3

Biological process: Phosphate metabolism
Effector: Inorganic phosphate
Regulator family: OmpR
Regulator locus tag: Tmel_1824
Regulog: PhoB - Thermotogales
Regulator type: Transcription factor
Regulation mode: activator
Size: 5 genes in 1 operons
Method: comparative genomics reconstruction; positions are relative to the first gene's start codon

Regulated operons:
Operon pstS-pstC-pstA-pstB-phoU
  Site: CTTAACA-(3)-CTTAATA at -84 (score 7.6)
  pstS (Tmel_1829): Phosphate ABC transport system, substrate-binding protein
  pstC (Tmel_1828): Phosphate ABC transport system, permease protein 1
  pstA (Tmel_1827): Phosphate ABC transport system, permease protein 2
  pstB (Tmel_1826): Phosphate ABC transport system, ATP-binding protein
  phoU (Tmel_1825): Regulator of phosphate transport
